Pathway: cellulose degradation
Organism: Thermobifida fusca (Thermomonospora fusca)

Class: Glycan metabolism

Member: Endoglucanase E-2, gene celB, UniProt P26222, EC 3.2.1.4
  Endohydrolysis of (1->4)-beta-D-glucosidic linkages in cellulose, lichenin and cereal beta-D-glucans.
Member: Endoglucanase E-4, gene celD, UniProt P26221, EC 3.2.1.4
  Endohydrolysis of (1->4)-beta-D-glucosidic linkages in cellulose, lichenin and cereal beta-D-glucans.
Member: Endoglucanase E-5, gene celE, UniProt Q01786, EC 3.2.1.4
  Endohydrolysis of (1->4)-beta-D-glucosidic linkages in cellulose, lichenin and cereal beta-D-glucans.
